Organism: Homo sapiens
Source: Surfaceome, functional category of intercellular communication
Parent category: receptor

Members (11):
ACVR1, ACVR1B, ACVR1C, ACVR2A, ACVR2B, ACVRL1, AMHR2, BMPR1A, BMPR2, TGFBR1, TGFBR2

Category: act tgfb